4-Hydroxy-2-oxovalerate (cpd02258) in ModelSEED biochemistry

formula C5H7O4, charge -1, mass 131.0; SMILES C[C@H](O)CC(=O)C(=O)[O-]; InChIKey HFKQINMYQUXOCH-VKHMYHEASA-M

Synonyms: (4S)-4-hydroxy-2-ketopentanoate; (4S)-4-hydroxy-2-oxopentanoate; (S)-2-oxo-4-hydroxyvalerate; (S)-2-oxo-4S-hydroxypentanoate; (S)-4-hydroxy-2-keto-pentanoic acid; (S)-4-hydroxy-2-ketovalerate; (S)-4-hydroxy-2-ketovaleric acid; (S)-4-hydroxy-2-oxo-pentanoic acid

KEGG C03589; MetaCyc 4-HYDROXY-2-KETOVALERATE; ChEBI 73143; BiGG 4h2opntn, 4h2oxov

Formed in:
- Pyruvate + Acetaldehyde <=> 4-Hydroxy-2-oxovalerate (rxn00540, EC 4.1.3.39)
- H2O + Oxopent-4-enoate <=> 4-Hydroxy-2-oxovalerate (rxn01893, EC 4.2.1.80)
- H2O + H+ + 4-Oxalocrotonate => CO2 + 4-Hydroxy-2-oxovalerate (rxn02948, EC 4.1.1.-)
- H2O + 2-keto-4-pentenoate <=> 4-Hydroxy-2-oxovalerate (rxn17400, EC 4.2.1.80)
- H2O + 4-methyl-2-oxobutyrolactone <=> H+ + 4-Hydroxy-2-oxovalerate (rxn57593)
Consumed in:
- 4-Hydroxy-2-oxovalerate <=> (2Z)-2,4-dihydroxypent-2-enoate (rxn44652)
- 4-Hydroxy-2-oxovalerate <=> H2O + (2Z)-2-hydroxypenta-2,4-dienoate (rxn46208)